Reaction: Hexadecenoyl-ACP + a reduced ferredoxin [iron-sulfur] cluster + 4 NADP(+) + 2 H2O = an oxidized ferredoxin [iron-sulfur] cluster + O-(S-hexadecanoylpantetheine-4'-phosphoryl)-L-serine residue + O2 + 4 NADPH
Not balanced or not checked.
Compounds:
- Hexadecenoyl-ACP (MNXM162372; seedM:cpd15239)
- a reduced ferredoxin [iron-sulfur] cluster (MNXM169; metacycM:Reduced-ferredoxins), Fe2S2*8, charge 1, SMILES [*][*][Fe+2]1([*][*])[S-2][Fe+3]([*][*])([*][*])[S-2]1
- NADP(+) (MNXM5; chebi:58349), C21H25N7O17P3, charge -3, SMILES NC(=O)C1=CC=C[N+]([C@@H]2O[C@H](COP(=O)([O-])OP(=O)([O-])OC[C@H]3O[C@@H](N4C=NC5=C4N=CN=C5N)[C@H](OP(=O)([O-])[O-])[C@@H]3O)[C@@H](O)[C@H]2O)=C1
- H2O (WATER; mnx:WATER), H2O, charge 0, SMILES [H]O[H]
- an oxidized ferredoxin [iron-sulfur] cluster (MNXM178; metacycM:Oxidized-ferredoxins), Fe2S2*8, charge 2, SMILES [*][*][Fe+3]1([*][*])[S-2][Fe+3]([*][*])([*][*])[S-2]1
- O-(S-hexadecanoylpantetheine-4'-phosphoryl)-L-serine residue (MNXM728537; chebi:78483), C30H55N3O9PS*2, charge -1, SMILES [*]N[C@@H](COP(=O)([O-])OCC(C)(C)[C@@H](O)C(=O)NCCC(=O)NCCSC(=O)CCCCCCCCCCCCCCC)C([*])=O
- O2 (MNXM735438; chebi:15379), O2, charge 0, SMILES O=O
- NADPH (MNXM738702; chebi:57783), C21H26N7O17P3, charge -4, SMILES NC(=O)C1=CN([C@@H]2O[C@H](COP(=O)([O-])OP(=O)([O-])OC[C@H]3O[C@@H](N4C=NC5=C4N=CN=C5N)[C@H](OP(=O)([O-])[O-])[C@@H]3O)[C@@H](O)[C@H]2O)C=CC1

The same reaction in each source database:
- ModelSEED: 4 NADPH + O2 + Oxidizedferredoxin + Palmitoyl-ACP = 2 H2O + 4 NADP + 2 H+ + Reducedferredoxin + Hexadecenoyl-ACP

Names: acyl-[acyl-carrier-protein] delta9-desaturase ((9Z)-n-C16:1); R_ACP1619ZD9DS

Source identifiers: ModelSEED rxn34706
MetaNetX MNXR180685
